(7Z,10Z,13Z,16Z)-3-oxodocosa-7,10,13,16-tetraenoyl-CoA (cpd35717) in ModelSEED biochemistry

formula C43H64N7O18P3S, charge -4, mass 1091.996; SMILES CCCCC/C=C\C/C=C\C/C=C\C/C=C\CCCC(=O)CC(=O)SCCNC(=O)CCNC(=O)[C@H](O)C(C)(C)COP(=O)([O-])OP(=O)([O-])OC[C@H]1O[C@@H](n2cnc3c(N)ncnc32)[C@H](O)[C@@H]1OP(=O)([O-])[O-]; InChIKey VMAJWSSWCPBIJY-KPOVBLHLSA-J

Synonyms: (7Z,10Z,13Z,16Z)-3-oxodocosatetraenoyl-CoA; (7Z,10Z,13Z,16Z)-3-oxodocosatetraenoyl-coenzyme A; 3'-phosphonatoadenosine 5'-{3-[(3R)-4-({3-[(2-{[(7Z,10Z,13Z,16Z)-3-oxodocosa-7,10,13,16,19-tetraenoyl]sulfanyl}ethyl)amino]-3-oxopropyl}amino)-3-hydroxy-2,2-dimethyl-4-oxobutyl] diphosphate}; 3-oxoadrenoyl-CoA; 3-oxodocosatetraenoyl-CoA

MetaCyc CPD-17324; ChEBI 73852

Formed in:
- H+ + Malonyl-CoA + Arachidonyl-CoA <=> CoA + CO2 + (7Z,10Z,13Z,16Z)-3-oxodocosa-7,10,13,16-tetraenoyl-CoA (rxn45443)
- NADP + (3R)-hydroxyadrenoyl-CoA <=> NADPH + H+ + (7Z,10Z,13Z,16Z)-3-oxodocosa-7,10,13,16-tetraenoyl-CoA (rxn47687)